A pathway in Homo sapiens.

Steps of the pathway (the order is not curated; it follows the arrows of the diagram):
1. ATP => cAMP (catalysed by ADCY1)
2. cAMP stimulates PRKACB:PRKACA:PRKAR1A:PRKAR2B:PRKAR1B:PRKACG:PRKAR2A complex
3. ATP => cAMP (catalysed by ADCY7)
4. CBD -| CNR1 (PMID 26218440)
5. CBD binds ADORA2A
6. CBD => (1''-hydroxycannabidiol, 2''-hydroxycannabidiol, 3''-hydroxycannabidiol, 4''-hydroxycannabidiol, 5''-hydroxycannabidiol, 6a-hydroxycannabidiol, 6b-hydroxycannabidiol, 7-hydroxycannabidiol) (catalysed by (CYP3A4, CYP2C19))
7. CBD binds AHR
8. CNR1 -| Glutamate
9. CNR1 -| GABA
10. CNR1 -| ADCY1
11. CNR1 stimulates MAPK
12. ADORA2A stimulates [Anti-inflammatory pathways]
13. AHR stimulates [protein tyrosine kinases]
14. [protein tyrosine kinases] stimulates CYP1A1
15. CBD binds CNR2
16. CNR2 -| ADCY7
17. THC binds CNR1
18. THC => 11-OH-THC (catalysed by CYP2C9)
19. 11-OH-THC binds CNR1
20. 11-OH-THC => COOH-THC (catalysed by CYP2C9)
21. Arachidonic acid => 2-arachidonoylglycerol (catalysed by DAGLB:DAGLA complex)
22. 2-arachidonoylglycerol binds CNR2
23. 2-arachidonoylglycerol binds CNR1
24. Phosphatidylethanolamine => NAPE
25. NAPE => AEA (catalysed by NAPEPLD)
26. AEA binds CNR1
27. AEA => degradation (catalysed by FAAH)
28. Calcium stimulates DAGLB:DAGLA complex
29. Calcium stimulates NAPEPLD
30. Inhibition of Glutamate or GABA release in synaptic cleft -> Inhibition of Glutamate or GABA release in synaptic cleft

Also drawn, without a connecting line: (MAPK11, MAPK9, MAPK10, MAPK14, MAPK8, MAPK12, MAPK3, MAPK1, MAPK13); PRKAR1A; PRKAR1B; PRKAR2A; PRKAR2B; PRKACA; PRKACB; PRKACG

Gene products (30): CYP3A4, CYP2C19, PRKACB, MAPK11, PRKACA, MAPK9, MAPK10, MAPK14, MAPK8, MAPK12, ADCY1, MAPK3, PRKAR1A, PRKAR2B, MAPK1, PRKAR1B, PRKACG, MAPK13, PRKAR2A, CNR1, CYP2C9, DAGLB, AHR, NAPEPLD, ADCY7, DAGLA, FAAH, ADORA2A, CNR2, CYP1A1

Small molecules: 11-OH-THC, Phosphatidylethanolamine, cAMP, NAPE, Arachidonic acid, THC, 1''-hydroxycannabidiol, 2-arachidonoylglycerol, Glutamate, Calcium, GABA, CBD, ATP, AEA, COOH-THC, 2''-hydroxycannabidiol, 3''-hydroxycannabidiol, 4''-hydroxycannabidiol, 5''-hydroxycannabidiol, 6a-hydroxycannabidiol, 6b-hydroxycannabidiol, 7-hydroxycannabidiol

This is the pathway: Cannabinoid receptor signaling
Homo sapiens pathway, WikiPathways WP3869
Classified as: leukocyte; cannabinoid signaling pathway; neuron; xenobiotic metabolic pathway

Endogenous cannabinoid receptors belong to the endocannabinoid system and are located in the mammalian brain and throughout the central and peripheral nervous systems, consisting of neuromodulatory lipids and their receptors. The endocannabinoid system is involved in a variety of physiological processes including appetite, pain-sensation, mood, and memory, and in mediating the psychoactive effects of cannabis. Two primary endocannabinoid receptors have been identified: CNR1 and CNR2. CNR1 is found predominantly in the brain and nervous system, as well as in peripheral organs and tissues, and are the main molecular target of the endocannabinoid ligand (binding molecule), Anandamide, as well as its mimetic phytocannabinoid, THC (tetrahydrocannabinol). One other main endocannabinoid is 2-Arachidonoylglycerol (2-AG) which is active at both cannabinoid receptors, along with its own mimetic phytocannabinoid, CBD (cannabidiol). 2-AG and CBD are involved in the regulation of appetite, immune system functions and pain management.
Source: https://en.wikipedia.org/wiki/Endocannabinoid_system 

Not all MAPK subtypes are relevant for this pathway. The relevant types have been separately added on the right side of the pathway. 
Source: Howlett A.C. Cannabinoid Receptor Signaling. In: Pertwee R.G. (eds) Cannabinoids. Handbook of Experimental Pharmacology, vol 168. Springer, Berlin, Heidelberg, 2005

Linked pathways: protein tyrosine kinases; Anti-inflammatory pathways
Diagram labels: Leukocytes, spleen, thymus, bone marrow and other tissues associated with immune functions; Neuronal cell of CNS (hyppocampus, cerebellum or basal ganglia); PKA regulatory subunit type I; PKA regulatory subunit type II; PKA; PKA catalytic subunit; endogenous cannabinoids; Relevant MAPK subtypes; CBD catabolism; inactive; endogeneous cannabinoid synthesis; HepG2 cells
Literature for components:
- CYP2C19: PMID 21704641
- NAPEPLD: PMID 23108542
- DAGLA: PMID 23108542
- 1''-hydroxycannabidiol: PMID 21704641
- FAAH: PMID 23108542
- ADORA2A: PMID 16672367
- COOH-THC: PMID 27106177
- CYP1A1: PMID 26187180
- 2''-hydroxycannabidiol: PMID 21704641
- 3''-hydroxycannabidiol: PMID 21704641
- 4''-hydroxycannabidiol: PMID 21704641
- 5''-hydroxycannabidiol: PMID 21704641
- 6a-hydroxycannabidiol: PMID 21704641
- 6b-hydroxycannabidiol: PMID 21704641
- 7-hydroxycannabidiol: PMID 21704641
References:
- Díaz-Alonso J et al. (2012) Endocannabinoids via CB₁ receptors act as neurogenic niche cues during cortical development. Philos Trans R Soc Lond B Biol Sci. PMID 23108542
- Laprairie RB et al. (2015) Cannabidiol is a negative allosteric modulator of the cannabinoid CB1 receptor. Br J Pharmacol. PMID 26218440
- Anderson GD et al. (2016) Pharmacokinetic Drug Interactions with Tobacco, Cannabinoids and Smoking Cessation Products. Clin Pharmacokinet. PMID 27106177
- Jiang R et al. (2011) Identification of cytochrome P450 enzymes responsible for metabolism of cannabidiol by human liver microsomes. Life Sci. PMID 21704641
- Carrier EJ et al. (2006) Inhibition of an equilibrative nucleoside transporter by cannabidiol: a mechanism of cannabinoid immunosuppression. Proc Natl Acad Sci U S A. PMID 16672367
- Yamaori S et al. (2015) Cannabidiol induces expression of human cytochrome P450 1A1 that is possibly mediated through aryl hydrocarbon receptor signaling in HepG2 cells. Life Sci. PMID 26187180